Relations of Homo sapiens UTS2 in Comparative Toxicogenomics Database, through Pathway Commons
This database curates links between chemicals and genes. Its gene-to-gene pairs are inferred by rule, often only because both genes are linked to the same chemical, so the cited papers may not show a direct effect.

UTS2 is affected by 2,3,7,8-tetrachlorodibenzodioxine [PMID 21998131]; 8-Br-cAMP [PMID 22079614]; CGP 52608 [PMID 28238834]; aflatoxin B1 [PMID 27153756]; amiodarone [PMID 19774075]; benzo[a]pyrene [PMID 27901495, 30157460]; bisphenol A [PMID 31601247]; butanal [PMID 26079696]; cadmium atom [PMID 35301059]; cadmium dichloride [PMID 23828170]; cylindrospermopsin [PMID 24921660]; endocannabinoid [PMID 30102254]; hydrogen peroxide [PMID 20044591]; silicon dioxide [PMID 23806026].
UTS2 is in a complex with RORA; UTS2R.